MNXR133214: L-threonine 3-dehydrogenase

Reaction: (2S)-2-amino-3-oxobutanoate + H(+) + NADPH = L-threonine + NADP(+)
Mass and charge balanced.
Compounds:
- (2S)-2-amino-3-oxobutanoate (MNXM114087; chebi:78948), C4H7NO3, charge 0, SMILES CC(=O)[C@H]([NH3+])C(=O)[O-]
- H(+) (MNXM1; mnx:PROTON), H, charge 1, SMILES [H+]
- NADPH (MNXM738702; chebi:57783), C21H26N7O17P3, charge -4, SMILES NC(=O)C1=CN([C@@H]2O[C@H](COP(=O)([O-])OP(=O)([O-])OC[C@H]3O[C@@H](N4C=NC5=C4N=CN=C5N)[C@H](OP(=O)([O-])[O-])[C@@H]3O)[C@@H](O)[C@H]2O)C=CC1
- L-threonine (MNXM142; chebi:57926), C4H9NO3, charge 0, SMILES C[C@@H](O)[C@H]([NH3+])C(=O)[O-]
- NADP(+) (MNXM5; chebi:58349), C21H25N7O17P3, charge -3, SMILES NC(=O)C1=CC=C[N+]([C@@H]2O[C@H](COP(=O)([O-])OP(=O)([O-])OC[C@H]3O[C@@H](N4C=NC5=C4N=CN=C5N)[C@H](OP(=O)([O-])[O-])[C@@H]3O)[C@@H](O)[C@H]2O)=C1
EC numbers: 1.1.1.103 (L-threonine 3-dehydrogenase)

The same reaction in each source database:
- SABIO-RK 7128: L-Threonine + NADP+ = H+ + NADPH + L-2-Amino-3-oxobutanoate
